MNXR177633: RXN0-2145.c

Reaction: O-[S-(5Z-dodecenoylpantetheine)-4'-phosphoryl]-L-serine residue + NADP(+) = Trans-D3-cis-D5-dodecenoyl-ACPs + NADPH
Mass and charge balanced.
Compounds:
- O-[S-(5Z-dodecenoylpantetheine)-4'-phosphoryl]-L-serine residue (MNXM11092; chebi:138414), C26H45N3O9PS*2, charge -1, SMILES [*]N[C@@H](COP(=O)([O-])OCC(C)(C)[C@@H](O)C(=O)NCCC(=O)NCCSC(=O)CCC/C=C\CCCCCC)C([*])=O
- NADP(+) (MNXM5; chebi:58349), C21H25N7O17P3, charge -3, SMILES NC(=O)C1=CC=C[N+]([C@@H]2O[C@H](COP(=O)([O-])OP(=O)([O-])OC[C@H]3O[C@@H](N4C=NC5=C4N=CN=C5N)[C@H](OP(=O)([O-])[O-])[C@@H]3O)[C@@H](O)[C@H]2O)=C1
- Trans-D3-cis-D5-dodecenoyl-ACPs (MNXM728014; seedM:cpd28275), C26H44N3O9PS*2, charge 0, SMILES [*][NH2+][C@@H](COP(=O)([O-])OCC(C)(C)[C@@H](O)C(=O)NCCC(=O)NCCSC(=O)/C=C/C/C=C\CCCCCC)C([*])=O
- NADPH (MNXM738702; chebi:57783), C21H26N7O17P3, charge -4, SMILES NC(=O)C1=CN([C@@H]2O[C@H](COP(=O)([O-])OP(=O)([O-])OC[C@H]3O[C@@H](N4C=NC5=C4N=CN=C5N)[C@H](OP(=O)([O-])[O-])[C@@H]3O)[C@@H](O)[C@H]2O)C=CC1
EC numbers: 1.3.1.10 (enoyl-[acyl-carrier-protein] reductase (NADPH, Si-specific))

The same reaction in each source database:
- ModelSEED rxn26008 (RXN0-2145.c): NADPH + Trans-D3-cis-D5-dodecenoyl-ACPs = NADP + H+ + Cis-Delta5-dodecenoyl-ACPs
- ModelSEED rxn38523 (RXN0-2145.d): NADPH + Trans-D3-cis-D5-dodecenoyl-ACPs = NADP + H+ + Cis-Delta5-dodecenoyl-ACPs
